Mitochondrial pathway: mtRNA stability and decay
Species: Homo sapiens
Database: MitoCarta3.0 (Rath et al. 2021, PMID:33174596)
Parent terms: is a mtRNA metabolism

Members (17):
- FASTKD4 (FASTK mitochondrial RNA regulator 4): (matrix)
- ENDOG (endonuclease G): (intermembrane space)
- SLIRP (SRA stem-loop interacting RNA binding protein): (matrix)
- FASTK (Fas activated serine/threonine kinase): (inner membrane)
- FASTKD1 (FASTK mitochondrial RNA regulator 1): (matrix)
- FASTKD2 (FASTK mitochondrial RNA regulator 2): (matrix)
- RNASEH1 (ribonuclease H1): (matrix)
- PNPT1 (polyribonucleotide nucleotidyltransferase 1): (matrix, intermembrane space)
- FASTKD5 (FASTK mitochondrial RNA regulator 5): (matrix)
- REXO2 (RNA exonuclease 2): (matrix)
- LRPPRC (leucine rich pentatricopeptide repeat containing): (matrix)
- FASTKD3 (FASTK mitochondrial RNA regulator 3): (matrix)
- GRSF1 (G-rich RNA sequence binding factor 1): (matrix)
- SUPV3L1 (Suv3 like RNA helicase): (matrix)
- LACTB2 (lactamase beta 2): (matrix)
- MTPAP (mitochondrial poly(A) polymerase): (matrix)
- PDE12 (phosphodiesterase 12): (matrix)
